# venombin A
KEGG ortholog K20137
Symbol: BX
EC: 3.4.21.74

[Functional classification]
  KEGG Orthology (KO) > Brite Hierarchies > Protein families: metabolism > Peptidases and inhibitors
  Enzymes > 3. Hydrolases > 3.4  Acting on peptide bonds (peptidases) > 3.4.21  Serine endopeptidases > 3.4.21.74  venombin A
  Peptidases and inhibitors > Serine peptidases > Family S1: chymotrypsin family

[References]
  Itoh N et al. Molecular cloning and sequence analysis of cDNA for batroxobin, a thrombin-like snake venom enzyme. J Biol Chem 262:3132-5 (1987) PMID:3546302
